Gene list: PAUWELS_NINJA/WT_UP
Species: Arabidopsis thaliana
Database: PlantGSEA
Description: Up-Differentially expressed genes in NINJA vs wild-type plants (Table S3 PubmedID:20360743)

Jasmonoyl-isoleucine (JA-Ile) is a plant hormone that regulates a broad array of plant defence and developmental processes. JA-Ile-responsive gene expression is regulated by the transcriptional activator MYC2 that interacts physically with the jasmonate ZIM-domain (JAZ) repressor proteins. On perception of JA-Ile, JAZ proteins are degraded and JA-Ile-dependent gene expression is activated. The molecular mechanisms by which JAZ proteins repress gene expression remain unknown. Here we show that the Arabidopsis JAZ proteins recruit the Groucho/Tup1-type co-repressor TOPLESS (TPL) and TPL-related proteins (TPRs) through a previously uncharacterized adaptor protein, designated Novel Interactor of JAZ (NINJA). NINJA acts as a transcriptional repressor whose activity is mediated by a functional TPL-binding EAR repression motif. Accordingly, both NINJA and TPL proteins function as negative regulators of jasmonate responses. Our results point to TPL proteins as general co-repressors that affect multiple signalling pathways through the interaction with specific adaptor proteins. This new insight reveals how stress-related and growth-related signalling cascades use common molecular mechanisms to regulate gene expression in plants
Authors: Liming Lai and Xijin Ge
Collection: Literature

Genes (64):
TAT3, CSLA01, NATA1, PR4, AT5G05600, AT2G38240, BGLU18, AT4G15610, AT1G62660, TI1, AT4G02360, AT1G72120, JR1, AOC2, CLH1, PGL5, AT1G06620, JAZ10, AT3G51450, AT1G80120, MYB47, MBP1, AT1G52000, AT3G01345, AT4G04223,
AT4G12500, PDF1.2, MRD1, AT4G11290, ABS2, SMZ, AT4G12490, MBP2, VSP2, AT4G11320, RGLG3, JRG21, CSLA10, FLR1, PDF1.3, MAPKKK19, PDF1.2c, AOC1, AT1G14250, MES5, JAZ7, VSP1, PDF1.2b, RNS1, ACT1,
AT1G54010, AT3G28270, NAC019, MEB1, AT2G44578, TSA1, AT1G54020, AT1G73325, BSMT1, AT3G28220, ERF2, EARLI1, AT5G26270, TPS04
